Organism: Homo sapiens
Modification: monoubiquitination

Substrates and sites (the sources may list a subunit or partner of the modifying enzyme):
- H2BC1: Lys36 [SIGNOR; PMID 21726816]
- H2BC11: Lys35 [SIGNOR; PMID 21726816]
- H2BC12: Lys35 [SIGNOR; PMID 21726816]
- H2BC12L: Lys35 [SIGNOR; PMID 21726816]
- H2BC13: Lys35 [SIGNOR; PMID 21726816]
- H2BC14: Lys35 [SIGNOR; PMID 21726816]
- H2BC15: Lys35 [SIGNOR; PMID 21726816]
- H2BC17: Lys35 [SIGNOR; PMID 21726816]
- H2BC18: Lys35 [SIGNOR; PMID 21726816]
- H2BC20P: Lys35 [SIGNOR; PMID 21726816]
- H2BC26: Lys35 [SIGNOR; PMID 21726816]
- H2BC3: Lys35 [SIGNOR; PMID 21726816]
- H2BC5: Lys35 [SIGNOR; PMID 21726816]
- H2BC6: Lys35 [SIGNOR; PMID 21726816]
- H2BC9: Lys35 [SIGNOR; PMID 21726816]
- H2BW2: Lys35 [SIGNOR; PMID 21726816]

Enzyme: KAT8
Protein name: Histone acetyltransferase KAT8